Triazoles
Rattus norvegicus, Comparative Toxicogenomics Database, MeSH D014230

Triazoles results in increased expression of mRNA:
- Gsta2, Gsta3, Gstm1, Gsta5 (PMID 8951341)

Triazoles results in decreased expression of mRNA:
- Egr2 (PMID 17343997)

Triazoles results in increased activity of protein alternative form:
- Nr1i3 (PMID 21778469)

Triazoles results in increased activity of protein mutant form:
- Nr1i3 (PMID 21778469)
